# keratocan
KEGG ortholog K08123
Symbol: KERA

[Diseases]
Cornea plana congenita (H01029)

[Functional classification]
KEGG Orthology (KO) > Brite Hierarchies > Protein families: signaling and cellular processes > Proteoglycans
Proteoglycans > Extracellular matrix (ECM) proteoglycans > Small leucine-rich proteoglycan (SLRP) family > class II

[Genes in model organisms]
Homo sapiens (human): KERA
Mus musculus (house mouse): Kera
Rattus norvegicus (rat): Kera
Danio rerio (zebrafish): kera

[References]
Pellegata NS et al. Mutations in KERA, encoding keratocan, cause cornea plana. Nat Genet 25:91-5 (2000) doi:10.1038/75664
